# Double-stranded RNA-binding protein Staufen homolog 2 (gene STAU2, UniProt Q9NUL3, HMDBP08588, locus 8q21.11)

Organism: Homo sapiens
Location: Nucleus; Nucleus; Cytoplasm; nucleolus; Endoplasmic reticulum
General function: Involved in double-stranded RNA binding
Specific function: RNA-binding protein required for the microtubule- dependent transport of neuronal RNA from the cell body to the dendrite. As protein synthesis occurs within the dendrite, the localization of specific mRNAs to dendrites may be a prerequisite for neurite outgrowth and plasticity at sites distant from the cell body
Domains: dsrm (PF00035)

## Associated metabolites
Guanosine triphosphate

## Gene Ontology
Component: cell part; intracellular
Function: double-stranded rna binding; rna binding; nucleic acid binding; binding

## References
PMID 14702039, PMID 15489334, PMID 18669648, PMID 19690332, PMID 18691976, PMID 19413330, PMID 16964243, PMID 17974005, PMID 18220336, PMID 10585778, PMID 12140260, PMID 19029303